5-Androstene-3,17-dione (cpd21485) in ModelSEED biochemistry

formula C19H26O2, charge 0, mass 286.0; SMILES C[C@]12CCC(=O)C=C1CC[C@@H]1[C@@H]2CC[C@]2(C)C(=O)CC[C@@H]12; InChIKey AEMFNILZOJDQLW-QAGGRKNESA-N

Synonyms: Delta(5)-androstene-3,17-dione; androst-5-ene-3,17-dione; delta5-Androstene-3,17-dione

KEGG C20252; MetaCyc CPD66-29; ChEBI 83865

Formed in:
- NAD + DHA <=> NADH + H+ + 5-Androstene-3,17-dione (rxn16804, EC 1.1.1.145, 1.1.1.51)
Consumed in:
- 5-Androstene-3,17-dione <=> Androstenedione (rxn16802, EC 5.3.3.1)